Pathway figure: Pannexin 1 activation of inflammasomes, apoptosis, and pyroptosis
Paper: Dual Regulatory Roles of Pannexin 1 in the Pathogenesis and Recovery of Sepsis-Induced Acute Lung Injury. Qiancheng Xu, et al. Infect Drug Resist. 2025;18(NA). PMC12396237, F2
Candidate Homo sapiens genes, from OCR of the figure and alias matching: PANX1, NLRP3, GSDMD

Caption: Pannexin 1 activation of inflammasomes, apoptosis, and pyroptosis. Upon activation, pannexin (Panx) 1 channels open to release ATP, which stimulates purinergic receptors, inducing Ca²⁺ influx and ER Ca²⁺ release. Intracellular Ca²⁺ overload establishes a positive feedback loop that further activates Panx1 and triggers the mitochondrial apoptosis pathway. Concurrently, Panx1-mediated K⁺ efflux activates inflammasomes, recruiting Caspase-1 to cleave gasdermin D (GSDMD) and pro-inflammatory cytokines IL-1β/18, thereby initiating inflammatory responses and pyroptosis. Additionally, Panx1 enhances Caspase-11-mediated cleavage of GSDMD through purinergic receptor activation, leading to membrane perforation and pyroptosis
